Organism: Homo sapiens
Assembly: Heterohexamer

Components:
1. MCM3 (DNA replication licensing factor MCM3, UniProt P25205), 1 copy
2. MCM4 (DNA replication licensing factor MCM4, UniProt P33991), 1 copy
3. MCM5 (DNA replication licensing factor MCM5, UniProt P33992), 1 copy
4. MCM7 (DNA replication licensing factor MCM7, UniProt P33993), 1 copy
5. MCM2 (DNA replication licensing factor MCM2, UniProt P49736), 1 copy
6. MCM6 (DNA replication licensing factor MCM6, UniProt Q14566), 1 copy

EC: 3.6.4.12
Rhea reactions: RHEA:13065
Reactome: R-HSA-68558
hu.MAP: huMAP3_02602.1
Evidence: physical interaction evidence used in manual assertion (ECO:0000353); intact:EBI-8756364
References: PMID 15108800, PMID 15928711

Complex: MCM complex
Complex Portal accession: CPX-2940
Also called: MCM2-7 complex; MCM2-7; Minichromosome maintenance (Mcm) 2-7

Essential for 'once per cell cycle' DNA replication initiation and elongation in eukaryotic cells, associates with the origins of DNA replication to form part of the pre-replicative complex. Activation of the MCM complex at origins by cyclin-dependent kinases and the Cdc7 protein kinase leads to initiation of DNA synthesis. MCM2-7 complexes unwind the double stranded DNA at the origins, recruit DNA polymerases and initiate DNA synthesis.

Properties: Forms a ring-shaped, toroidal complex and use ATP binding and hydrolysis to engage DNA within its central channel. The isolated N-terminal domain of each subunit can drive assembly into a head-to-head double hexamer, Forms ATPase active sites at clefts between dimer interfaces, with one subunit contributing the P loop (a series of loops connecting adjacent parallel beta-strands), while the adjoining subunit contributes the lid, positioned C terminal to the P-loop domain. The P loop contains motifs involved in binding ATP (Walker A box) and orienting the nucleophilic water molecule (Walker B box), while the lid domain contains arginine finger motifs that contact the gamma-phosphate of ATP. Two single hexameric complexes are loaded onto double-stranded origin DNA to form a double hexameric ing-shaped, toroidal complex which uses ATP binding and hydrolysis to engage DNA within its central channel.. The MCM2-MCM5 interaction appears to be the gate that promotes the opening of the MCM2–7 complex. The isolated N-terminal domain of each subunit drives assembly into a head-to-head double hexamer, Forms ATPase active sites at clefts between dimer interfaces, with one subunit contributing the P loop (a series of loops connecting adjacent parallel beta-strands), while the adjoining subunit contributes the lid, positioned C terminal to the P-loop domain. The P loop contains motifs involved in binding ATP (Walker A box) and orienting the nucleophilic water molecule (Walker B box), while the lid domain contains arginine finger motifs that contact the gamma-phosphate of ATP but only dimers of 7:3 and 4:7 appear to be active.

Gene Ontology: DNA helicase activity (GO:0003678); single-stranded DNA binding (GO:0003697); MCM complex (GO:0042555); regulation of DNA-dependent DNA replication initiation (GO:0030174)